MNXR204820: reaction in the MetaNetX namespace

Reaction: succinate (MNXM25) + a 2-demethylmenaquinone (MNXM739528) = 2-demethylmenaquinol-8 (MNXM558) + fumarate (MNXM737340)
Not balanced or not checked.

The same reaction in each source database:
- VMH FRD3: Fumarate + 2-Demethylmenaquinol 8 => 2-Demethylmenaquinone 8 + Succinate
